Left side:
- thiamine phosphate [thiamine(1+) monophosphate(2−)] (outside): CHEBI:37575; formula C12H16N4O4PS, charge -1; SMILES Cc1ncc(C[n+]2csc(CCOP(=O)([O-])[O-])c2C)c(N)n1
- thiamine diphosphate [thiamine(1+) diphosphate(3−)] (inside): CHEBI:58937; formula C12H16N4O7P2S, charge -2; SMILES Cc1ncc(C[n+]2csc(CCOP(=O)([O-])OP(=O)([O-])[O-])c2C)c(N)n1
Right side:
- thiamine phosphate [thiamine(1+) monophosphate(2−)] (inside): CHEBI:37575; formula C12H16N4O4PS, charge -1; SMILES Cc1ncc(C[n+]2csc(CCOP(=O)([O-])[O-])c2C)c(N)n1
- thiamine diphosphate [thiamine(1+) diphosphate(3−)] (outside): CHEBI:58937; formula C12H16N4O7P2S, charge -2; SMILES Cc1ncc(C[n+]2csc(CCOP(=O)([O-])OP(=O)([O-])[O-])c2C)c(N)n1
Reaction SMILES (left to right): CC1=NC(N)=C(C[N+]2=CSC(CCOP(=O)([O-])[O-])=C2C)C=N1.CC1=NC(N)=C(C[N+]2=CSC(CCOP(=O)([O-])OP(=O)([O-])[O-])=C2C)C=N1>>CC1=NC(N)=C(C[N+]2=CSC(CCOP(=O)([O-])[O-])=C2C)C=N1.CC1=NC(N)=C(C[N+]2=CSC(CCOP(=O)([O-])OP(=O)([O-])[O-])=C2C)C=N1
Status: approved, transport across a membrane, chemically balanced.

Enzymes curated in Swiss-Prot (7 proteins, 7 organisms):
- Homo sapiens (Human): SLC25A19, Mitochondrial thiamine pyrophosphate carrier (Q9HC21; experimental; PMID:17035501, PMID:18280798, PMID:27188525, PMID:34587972)
- Bos taurus (Bovine): SLC25A19, Mitochondrial thiamine pyrophosphate carrier (Q29RM1; by similarity)
- Dictyostelium discoideum (Social amoeba): mcfK, Probable mitochondrial thiamine pyrophosphate carrier (Q54VS7; by similarity)
- Macaca fascicularis (Crab-eating macaque) (Cynomolgus monkey): SLC25A19, Mitochondrial thiamine pyrophosphate carrier (Q5IS35; by similarity)
- Mus musculus (Mouse): Slc25a19, Mitochondrial thiamine pyrophosphate carrier (Q9DAM5; by similarity)
- Pongo abelii (Sumatran orangutan) (Pongo pygmaeus abelii): SLC25A19, Mitochondrial thiamine pyrophosphate carrier (Q5NVC1; by similarity)
- Rattus norvegicus (Rat): Slc25a19, Mitochondrial thiamine pyrophosphate carrier (Q6AYL0; by similarity)

Literature: PMID:17035501, PMID:9755848

These participants make up RHEA:73383: thiamine phosphate(out) + thiamine diphosphate(in) = thiamine phosphate(in) + thiamine diphosphate(out)
